SHU2 (SGD:S000002485)
Organism: Saccharomyces cerevisiae S288C
Type: Gene Ontology causal activity model

Annotated activities:
- SHU2 has no recorded molecular function [GO_REF:0000015]
- SHU2 acts in DNA recombinase assembly [PMID 23575680]
- SHU2 acts in recombinational repair [PMID 15654096]
- SHU2 acts in maintenance of rDNA [PMID 21372173]
Other statements:
- SHU2 (located in site of double-strand break) [PMID 23575680]
- SHU2 (part of Shu complex) [PMID 15654096]